RASGRF1 (Homo sapiens): relations recorded in NCI Pathway Interaction Database
These relations were computed from reaction records, so a cited paper may support only one of the underlying steps.

RASGRF1 changes the state of RRAS [PMID 9228027, 10777492, 10835426, 10918068, 12782630, 14988412 and 3 more].